MNXR181041: alcohol dehydrogenase [NAD(P)+]

Reaction: (-)-menthol (MNXM1346) + NADP(+) (MNXM5) = H(+) (MNXM1) + (S)-(-)-citronellal (MNXM6560) + NADPH (MNXM738702)
Mass and charge balanced.
Compounds:
- (-)-menthol (MNXM1346; chebi:15409), C10H20O, charge 0, SMILES CC(C)[C@@H]1CC[C@@H](C)C[C@H]1O
- NADP(+) (MNXM5; chebi:58349), C21H25N7O17P3, charge -3, SMILES NC(=O)C1=CC=C[N+]([C@@H]2O[C@H](COP(=O)([O-])OP(=O)([O-])OC[C@H]3O[C@@H](N4C=NC5=C4N=CN=C5N)[C@H](OP(=O)([O-])[O-])[C@@H]3O)[C@@H](O)[C@H]2O)=C1
- H(+) (MNXM1; mnx:PROTON), H, charge 1, SMILES [H+]
- (S)-(-)-citronellal (MNXM6560; chebi:368), C10H18O, charge 0, SMILES CC(C)=CCC[C@H](C)CC=O
- NADPH (MNXM738702; chebi:57783), C21H26N7O17P3, charge -4, SMILES NC(=O)C1=CN([C@@H]2O[C@H](COP(=O)([O-])OP(=O)([O-])OC[C@H]3O[C@@H](N4C=NC5=C4N=CN=C5N)[C@H](OP(=O)([O-])[O-])[C@@H]3O)[C@@H](O)[C@H]2O)C=CC1
EC numbers: 1.1.1.71 (alcohol dehydrogenase [NAD(P)(+)])

The same reaction in each source database:
- ModelSEED rxn35703 (alcohol dehydrogenase [NAD(P)+]; ALCOHOL-DEHYDROGENASE-NADP+-RXN.c.metaexp.--MENTHOL_CPD-7986_NADP_NADPH; alcohol dehydrogenase [NAD(P)]; alcohol:NAD(P)+ oxidoreductase; aldehyde reductase (NADPH/NADH); retinal reductase): NADP + L-Menthol = NADPH + H+ + (S)-(-)-Citronellal
